# CYP19A1
Type: protein
Organism: Homo sapiens
Identifier: P11511
Protein name: Aromatase

Curated causal relations that act on it:
SRC (Proto-oncogene tyrosine-protein kinase Src) up-regulates CYP19A1 by phosphorylation at Tyr361 (KVMENFIyESMRYQP).
  Evidence (PMID 19556341; Homo sapiens, breast cancer cell): Phosphorylation of the 361-tyrosine residue is crucial in the up-regulation of aromatase activity. c-src protein directly phosphorylates aromatase on tyrosine 361.

CREB1 (Cyclic AMP-responsive element-binding protein 1) increases the expression of CYP19A1 by transcriptional regulation (indirect).
  Evidence (PMID 15955695; Homo sapiens, plant bud): In cancer tissue, the expression levels of EAR-2, COUP-TF1, EARgamma, Snail, and Slug decrease, and aromatase expression is then up-regulated through the binding of ERRalpha to S1 and the binding of CREB1 or related factors to CREaro.

ESRRA (Steroid hormone receptor ERR1) increases the expression of CYP19A1 by transcriptional regulation (indirect).
  Evidence (PMID 15955695; Homo sapiens, BRL-3A cell): In cancer tissue, the expression levels of EAR-2, COUP-TF1, EARgamma, Snail, and Slug decrease, and aromatase expression is then up-regulated through the binding of ERRalpha to S1 and the binding of CREB1 or related factors to CREaro.

FOS (Protein c-Fos) increases the expression of CYP19A1 by transcriptional regulation.
  Evidence (PMID 19022561; Homo sapiens): We found that both SF1 and LRH1 can transcriptionally cooperate with the AP-1 family members c-JUN and c-FOS, known to be associated with enhanced proliferation of endometrial carcinoma cells, to further enhance activation of the STAR, HSD3B2, and CYP19A1 PII promoters.

JUN (Transcription factor Jun) increases the expression of CYP19A1 by transcriptional regulation (indirect).
  Evidence (PMID 19022561; Homo sapiens, endometrial cancer cell line): We found that both SF1 and LRH1 can transcriptionally cooperate with the AP-1 family members c-JUN and c-FOS, known to be associated with enhanced proliferation of endometrial carcinoma cells, to further enhance activation of the STAR, HSD3B2, and CYP19A1 PII promoters.

NR5A1 (Steroidogenic factor 1) increases the expression of CYP19A1 by transcriptional regulation.
  Evidence (PMID 19237537; Homo sapiens): The in vivo existence of an SF-1 corepressor complex consisting of DAX-1, RNF31, and SMRT at the steroidogenic promoters of the human StAR and CYP19 genes. We demonstrate that RNF31 is necessary for the stable association of the DAX-1 corepressor complex with chromatin-bound SF-1, thereby inhibiting the recruitment of coactivators and Pol II and controlling basal transcription levels of SF-1 target genes.
  Evidence (PMID 19022561; Homo sapiens, endometrial cancer cell line): We found that both SF1 and LRH1 can transcriptionally cooperate with the AP-1 family members c-JUN and c-FOS, known to be associated with enhanced proliferation of endometrial carcinoma cells, to further enhance activation of the STAR, HSD3B2, and CYP19A1 PII promoters.

NR5A2 (Nuclear receptor subfamily 5 group A member 2) increases the expression of CYP19A1 by transcriptional regulation (indirect).
  Evidence (PMID 19022561; Homo sapiens, endometrial cancer cell line): We found that both SF1 and LRH1 can transcriptionally cooperate with the AP-1 family members c-JUN and c-FOS, known to be associated with enhanced proliferation of endometrial carcinoma cells, to further enhance activation of the STAR, HSD3B2, and CYP19A1 PII promoters.

aminoglutethimide (chemical) down-regulates the activity of CYP19A1 by chemical inhibition.
  Evidence (PMID 19470632; in vitro): A new naturally occurring relatively common alteration of enzyme structure at T201M increases enzyme activity and reduces the inhibitory effect of aminoglutethimide.

anastrozole (chemical) down-regulates CYP19A1 by chemical inhibition.
  Evidence (Other; Homo sapiens; Selleck)

androsta-1,4,6-triene-3,17-dione (chemical) down-regulates the activity of CYP19A1 by chemical inhibition.
  Evidence (PMID 7083195; in vitro): Recently, it was discovered that 4-hydroxy-4-androstene-3,17-dione, 4-androstene-3,6,17-trione, and 1,4,6-androstatriene-3,17-dione, compounds previously reported to be competitive inhibitors of aromatase, cause a time-dependent loss of aromatase activity in human placental microsomes.

exemestane (chemical) down-regulates CYP19A1 by chemical inhibition.
  Evidence (Other; Homo sapiens; Selleck)

formestane (chemical) down-regulates the activity of CYP19A1 by chemical inhibition.
  Evidence (PMID 7083195; in vitro): Recently, it was discovered that 4-hydroxy-4-androstene-3,17-dione, 4-androstene-3,6,17-trione, and 1,4,6-androstatriene-3,17-dione, compounds previously reported to be competitive inhibitors of aromatase, cause a time-dependent loss of aromatase activity in human placental microsomes.

letrozole (chemical) down-regulates CYP19A1 by chemical inhibition.
  Evidence (Other; Homo sapiens; Selleck)

testolactone (chemical) down-regulates the activity of CYP19A1 by chemical inhibition.
  Evidence (PMID 7083195; in vitro): Recently, it was discovered that 4-hydroxy-4-androstene-3,17-dione, 4-androstene-3,6,17-trione, and 1,4,6-androstatriene-3,17-dione, compounds previously reported to be competitive inhibitors of aromatase, cause a time-dependent loss of aromatase activity in human placental microsomes.We report here that 1,4-androstadiene 3,17-dione (Ki 0.32 microM; kinact 0.91 X 10(-3)/sec) and testolactone (Ki 35 microM; kinact 0.36 X 10(-3)/sec) also cause a similar loss of aromatase activity.

ESR1 (Estrogen receptor) represses the expression of CYP19A1 by transcriptional regulation.
  Evidence (PMID 11973645): By binding to S1, ERalpha down-regulates the aromatase promoter activity.

FOXL2 (Forkhead box protein L2) represses the expression of CYP19A1 by transcriptional regulation (indirect).
  Evidence (PMID 21862621; Homo sapiens): We previously demonstrated that FOXL2 is a transcriptional repressor of the steroidogenic acute regulatory (StAR), P450SCC (CYP11A), P450aromatase (CYP19), and cyclin D2 (CCND2) genes, markers of ovarian follicle proliferation and differentiation.